Galf-beta-1,6-Glcp-alpha-octyl (cpd25950) in ModelSEED biochemistry

formula C20H38O11, charge 0, mass 454.0; SMILES CCCCCCCCO[C@H]1O[C@H](CO[C@@H]2O[C@@H]([C@H](O)CO)[C@H](O)[C@H]2O)[C@@H](O)[C@H](O)[C@H]1O; InChIKey LLLQOXKKJGDQQF-YHHCQQKOSA-N

Synonyms: octyl beta-1,6-D-galactofuranosyl-alpha-D-glucopyranoside

MetaCyc CPD0-1049

Formed in:
- H2O [inside] + ATP [inside] + Galf-beta-1,6-Glcp-alpha-octyl [inside] => ADP [inside] + Phosphate [inside] + H+ [inside] + Galf-beta-1,6-Glcp-alpha-octyl [outside] (rxn18683, EC 3.6.3.39)
- UDP-D-galacto-1,4-furanose + Glcp-alpha-octyl <=> UDP + H+ + Galf-beta-1,6-Glcp-alpha-octyl (rxn26143, EC 2.4.1.-)
- Galf-beta-1,6-Glcp-alpha-octyl [outside] <=> Galf-beta-1,6-Glcp-alpha-octyl [inside] (rxn29449)
- H+ [outside] + Galf-beta-1,6-Glcp-alpha-octyl [outside] <=> H+ [inside] + Galf-beta-1,6-Glcp-alpha-octyl [inside] (rxn29619)
- H2O [inside] + ATP [inside] + Galf-beta-1,6-Glcp-alpha-octyl [outside] => ADP [inside] + Phosphate [inside] + H+ [inside] + Galf-beta-1,6-Glcp-alpha-octyl [inside] (rxn29762)
- H+ [inside] + Galf-beta-1,6-Glcp-alpha-octyl [outside] <=> H+ [outside] + Galf-beta-1,6-Glcp-alpha-octyl [inside] (rxn29841)